Phlda1 (MGI:MGI:1096880)
GO-CAM causal activity model. Organism: Mus musculus.

Annotated activities:
- Phlda1 acts causally upstream of or within glycoprotein biosynthetic process [PMID 8673705]